Mordant Yellow 3 degradation pathway (EAWAG Biocatalysis/Biodegradation Database)

Sulfonated azo compounds such as Mordant Yellow 3 are widely used as dyes for textiles, food, and cosmetics industries. Both aromatic sulfonic acids and azo groups are rare among natural products and thus confer a xenobiotic character to sulfonated azo dyes. In conventional sewage plants, certain aromatic compounds carrying sulfonic acid groups as substituents resist biodegradation or are incompletely degraded.
Haug et al. (1991) found that Pseudomonas sp. BN6 mineralised Mordant Yellow 3 to produce stoichiometric amounts of 6-Amino-2-naphthalenesulfonic acid (6A2NS) and 5-Aminosalicylate(5AS) that were excreted into the growth media (under anoxic growth conditions). The enzyme catalysing this reduction is a highly non-specific azo reductase. Products of this step in turn become substrates for further degradation via. the aerobic 6-Amino-2-naphthalene sulfonic acid pathway, initiated by naphthalene 1,2-dioxygenase. This versatile enzyme has many other catalytic abilities, which are documented in a table of the Reactions of Naphthalene 1,2-Dioxygenase.
Various biological systems have also been known to posess the capability to cleave the azo bond reductively under anaerobic conditions. In mammalian tissues, azo reductase activity is primarily found in the liver. Consequently intestinal flora have also been found to reduce azo bonds, namely Streptococcus faecalis.
The degradative process for 6-Amino-2-Naphthalene sulfonic acid as well as 5 Aminosalicylate are both aerobic processes that are performed by two strains in conjunction namely Pseudomonas sp. BN6 and Pseudomonas sp. BN9. Strain BN6 under aerobic conditions catalyses the conversion of 6A2NS to 5AS with the release of pyruvate as an energy source. Strain BN9 (again under aerobic growth conditions) was found to be responsible for the biotransformation of 5AS to Fumarate and Pyruvate (Stolz and Knackmuss, 1992).
5 AS which is identified as an intermediate in the bacterial degradation of aminonaphthalenesulfonates, has furtheremore been identified as an active agent in many drugs being developed for treatment of ulcerative colitis.
Organisms known to start this pathway: Pseudomonas sp. BN6; Pseudomonas sp. BN9.

Reactions in order from the starting compound:
1. Mordant Yellow 3 (Oc1ccc(cc1C([O-])=O)N=Nc1ccc2cc(ccc2c1)S([O-])(=O)=O) + 2NADH + 2H+ => 5-Aminosalicylate (Nc1ccc(O)c(c1)C([O-])=O) + 6-Amino-2-naphthalenesulfonic acid (Nc1ccc2cc(ccc2c1)S([O-])(=O)=O) + 2NAD+; catalysed by azoreductase (EC 1.7.1.6); rule bt0146: Diazene to RNH2 + R'NH2; reference: Haug W, Schmidt A, Nortemann B, Hempel DC, Stolz A, Knackmuss HJ. Appl Environ Microbiol (1991) 57(11): 3144-9.
2. 5-Aminosalicylate (Nc1ccc(O)c(c1)C([O-])=O) + O2 => cis-4-Amino-6-carboxy-2-oxo-hexa-3,5-dienoate (N\C(\C=C/C([O-])=O)=C\C(=O)C([O-])=O); catalysed by 5-aminosalicylate dioxygenase (EC 1.13.11.-); rule bt0184: 2-Hydroxy-5-aminobenzoate derivate to 4-Amino-6-oxohepta-2,4-dienedioate derivative; reference: Stolz A, Knackmuss HJ. J Gen Microbiol (1993) 139 ( Pt 5): 1019-25.
3. 6-Amino-2-naphthalenesulfonic acid (Nc1ccc2cc(ccc2c1)S([O-])(=O)=O) + NADH + H+ + O2 => 6-Amino-1,2-dihydroxynaphthalene (Nc1ccc2c(O)c(O)ccc2c1) + NAD+ + H+ + HSO3-; catalysed by naphthalene 1,2-dioxygenase (EC 1.14.12.12); via [6-Amino-1-hydro-cis-1,2-dihydroxy naphthyl-2-sulfonic acid]; reference: Carredano E, Karlsson A, Kauppi B, Choudhury D, Parales RE, Parales JV, Lee K, Gibson DT, Eklund H, Ramaswamy S. J Mol Biol (2000) 296(2): 701-12.
4. cis-4-Amino-6-carboxy-2-oxo-hexa-3,5-dienoate (N\C(\C=C/C([O-])=O)=C\C(=O)C([O-])=O) + GSH/light/acid => trans-4-Amino-6-carboxy-2-oxo-hexa-3,5-dienoate (N\C(\C=C\C([O-])=O)=C\C(=O)C([O-])=O); catalysed by no enzyme named; reference: Stolz A, Knackmuss HJ. J Gen Microbiol (1993) 139 ( Pt 5): 1019-25.
5. 6-Amino-1,2-dihydroxynaphthalene (Nc1ccc2c(O)c(O)ccc2c1) + O2 => 6-Amino-2-hydroxychromene-2-carboxylate (Nc1ccc2OC(O)(C=Cc2c1)C([O-])=O) + H+; catalysed by 1,2-dihydroxynaphthalene dioxygenase (EC 1.13.11.56); reference: Haug W, Schmidt A, Nortemann B, Hempel DC, Stolz A, Knackmuss HJ. Appl Environ Microbiol (1991) 57(11): 3144-9.
6. trans-4-Amino-6-carboxy-2-oxo-hexa-3,5-dienoate (N\C(\C=C\C([O-])=O)=C\C(=O)C([O-])=O) + H2O => Fumarylpyruvate (O\C(\C=C\C([O-])=O)=C\C(=O)C([O-])=O) + NH3; catalysed by trans-ACOHDA hydrolase (EC 3.5.99.-); rule bt0391: primary Imine to Aldehyde; reference: Stolz A, Knackmuss HJ. J Gen Microbiol (1993) 139(5): 1019-25.
7. 6-Amino-2-hydroxychromene-2-carboxylate (Nc1ccc2OC(O)(C=Cc2c1)C([O-])=O) => (3E)-4-(5-Amino-2-hydroxy-phenyl)-2-oxo-but-3-ene-1-oic-acid (Nc1ccc(O)c(\C=C\C(=O)C([O-])=O)c1); catalysed by 2-hydroxychromene-2-carboxylate isomerase (EC 5.99.1.4); reference: Haug W, Schmidt A, Nortemann B, Hempel DC, Stolz A, Knackmuss HJ. Appl Environ Microbiol (1991) 57(11): 3144-9.
8. Fumarylpyruvate (O\C(\C=C\C([O-])=O)=C\C(=O)C([O-])=O) + H2O => Pyruvate (CC(=O)C([O-])=O) + Fumarate ([O-]C(=O)\C=C\C([O-])=O) + H+; catalysed by fumarylpyruvate hydrolase (EC 3.7.1.-); rule bt0200: 2,4-Dioxocarboxylate to Pyruvate + Carboxylate; reference: Stolz A, Knackmuss HJ. J Gen Microbiol (1993) 139(5): 1019-25.
9. (3E)-4-(5-Amino-2-hydroxy-phenyl)-2-oxo-but-3-ene-1-oic-acid (Nc1ccc(O)c(\C=C\C(=O)C([O-])=O)c1) + H2O => Pyruvate (CC(=O)C([O-])=O) + 5-Aminosalicylaldehyde (Nc1ccc(O)c(C=O)c1); catalysed by trans-o-hydroxybenzylidenepyruvate hydratase-aldolase (EC 4.1.2.25); reference: Haug W, Schmidt A, Nortemann B, Hempel DC, Stolz A, Knackmuss HJ. Appl Environ Microbiol (1991) 57(11): 3144-9.
10. 5-Aminosalicylaldehyde (Nc1ccc(O)c(C=O)c1) + OH- + NAD+ => 5-Aminosalicylate (Nc1ccc(O)c(c1)C([O-])=O) + NADH + H+; catalysed by salicylaldehyde dehydrogenase (EC 1.2.1.65); rule bt0003: Aldehyde to Carboxylate; reference: Haug W, Schmidt A, Nortemann B, Hempel DC, Stolz A, Knackmuss HJ. Appl Environ Microbiol (1991) 57(11): 3144-9.

Text map:
                Mordant yellow 3
              Pseudomonas sp. BN6
                   Anaerobic
                       |
                       |
                       | azo reductase
                       |
                       |
                       v
  5-Aminosalicylate<---+--->6-Amino-2-naphthalenesulfonic acid
          |                                 |
          |                                 | naphthalene
          |                                 | 1,2-dioxygenase
          |                                 |
          |                                 V
          |                       6-Amino-1,2-dihydroxy
          |                           -naphthalene
          |                                 |
          |                                 | 1,2-dihydroxy
          |                                 | naphthalene
          |                                 | dioxygenase
          |                                 |
          |                                 v
          |                     6-Amino-2-hydroxychromene
          |                          -2-carboxylate
          |                                 |
          |                                 | 2-hydroxychromene-2-
          |                                 | carboxylate isomerase
          |                                 |
          |                                 v
          |                  3E-4-(5-Amino-2-hydroxy phenyl)
          |                    -2-oxo-but-3-ene-1-oic acid
          |                                 |
          |                                 | tHBPA
          |                                 | hydratase-aldolase
          |                                 |
          |                                 v
          |                       5-Aminosalicylaldehyde
          |                                 |
          |                                 | salicylaldehyde
          |                                 | dehydrogenase
          |                                 |
          |                                 v
          +-----------------------> 5-Aminosalicylate
                                   Pseudomonas sp. BN9
                                         Aerobic
                                            |
                                            | 5 aminosalicylate
                                            | dioxygenase
                                            |
                                            v
                                  cis-4-Amino-6-carboxy-
                                  2-oxo-hexa-3,5 dienoate
                                            |
                                            | spontaneous
                                            |
                                            |
                                            v
                                 trans-4-Amino-6-carboxy-
                                 2-oxo-hexa-3,5 dienoate
                                            |
                                            | trans ACOHDA
                                            | hydrolase
                                            |
                                            v
                                     Fumarylpyruvate
                                            |
                                            | fumarylpyruvate
                                            | hydrolase
                                            |
                                            v
                                  Pyruvate  +   Fumarate
                                      |            |
                                      |            |
                                      |            |
                                      |            |
                                      |            |
                                      v            v
                                Intermediary  Intermediary
                                 Metabolism    Metabolism
                                   (KEGG)        (KEGG)